Candidate Homo sapiens genes, from OCR of the figure and alias matching: NOTCH1, NOTCH2, NOTCH3, NOTCH4, SMAD1, SMAD4, SMAD5, SMAD6, SMAD7, SMAD9, SMAD2, SMAD3, TGFB1, TGFB2, TGFB3, TAM, STIM1, JAG1, CD8A, CD8B, PDCD1, RPL17, SNCA, SPATA2, HAVCR2

Caption: Trinary “stemness–spatial–immune” embedding structure in BC. Note: bCSCs exhibit a distinct spatial embedding pattern within the tumor microenvironment. At the core lies a bCSC-enriched zone in which Notch signaling sustains stemness and self-renewal. Surrounding this core is a middle layer composed of CD206+ M2-type TAMs that form an immunosuppressive barrier. These TAMs inhibit effector cell functions via the JAG1–Notch axis and TGF-β-Smad signaling pathway. The outermost layer comprises a CD8+ T-cell exhaustion zone, characterized by a PD-1+/TIM-3+ phenotype and sparse distribution, constituting an “immune-cold zone.” This concentric trinary structure—stemness core, suppressive barrier, and exhausted periphery—effectively impedes T-cell infiltration and cytotoxic function, thereby facilitating bCSC-driven immune evasion. Abbreviations: TAM: Tumor-Associated Macrophages; JAG1: Jagged Canonical Notch Ligand 1; TGF-β: Transforming Growth Factor Beta; PD-1: Programmed Cell Death Protein 1; TIM-3: T-cell Immunoglobulin and Mucin-domain containing-3. (Figure created by BioRender)
Paper: From State, Pathway, to Niche: The Ternary Network of Breast Cancer Stem-like Cells Driving Tumor Progression and Combination Therapy Prospects. Sitong Man, et al. Biomolecules. 2026 May;16(5). PMC13204744, F7
Pathway figure: Trinary “stemness–spatial–immune” embedding structure in BC
